Insulin/IGF pathway-protein kinase B signaling cascade
Source: PANTHER, through Pathway Commons. Organism: Homo sapiens.
Genes (17): IGF1, IGF1R, IGF2, IGF2R, INPPL1, INS, INSR, INSRR, IRS1, IRS2, IRS4, PDPK1, PIK3CA, PTEN, TPTE, TSC1, TSC2
Small molecules (2): 1-phosphatidyl-1D-myo-inositol 3,4,5-trisphosphate; 1-phosphatidyl-1D-myo-inositol 4,5-bisphosphate
The pairs below are inferred automatically from reactions and complexes. Any citations are for those, not for the pair itself.

Binary relations derived from the pathway's reactions:
1-phosphatidyl-1D-myo-inositol 3,4,5-trisphosphate affects PDPK1 [PMID 17373657, 17988211, 18226095].
IGF1 changes the state of IRS1 [PMID 7534289, 7876259, 8530377, 8621590, 9003010, 9480911 and 19 more]; IRS2 [PMID 7876259, 8530377, 8621590, 9003010, 9553137, 9832424 and 6 more]; IRS4 [PMID 7876259, 8530377, 9003010, 9553137, 9832424, 9852124 and 5 more].
IGF1R changes the state of IRS1 [PMID 7534289, 7758431, 7876259, 7935386, 8530377, 8621590 and 30 more]; IRS2 [PMID 7876259, 8530377, 8621590, 9003010, 9553137, 9832424 and 6 more]; IRS4 [PMID 7876259, 8530377, 9003010, 9553137, 9832424, 9852124 and 12 more].
IGF2 changes the state of IRS1 [PMID 7876259, 8530377, 9003010, 9553137, 9832424, 9852124 and 7 more]; IRS2, IRS4 [PMID 7876259, 8530377, 9003010, 9553137, 9832424, 9852124 and 5 more].
INPPL1 changes the state of PDPK1 [PMID 1374684, 1381348, 2466336, 2833705, 7543144, 7624799 and 117 more].
INS changes the state of IRS1 [PMID 3511099, 7956951, 8725009, 8895337, 9589670, 10430617 and 24 more]; IRS2 [PMID 16814735].
INSR changes the state of IRS1 [PMID 7935386, 8530377, 11259577, 11897402, 15734146, 16307172 and 8 more]; IRS2 [PMID 11897402, 15734146, 16307172, 16458527, 16814735, 17097148 and 2 more].
IRS1 changes the state of PIK3CA [PMID 1375946, 1381348, 1718989, 7499247, 7499365, 7513258 and 36 more].
IRS2 changes the state of PIK3CA [PMID 1375946, 1381348, 1718989, 7499247, 7499365, 7513258 and 35 more].
IRS4 changes the state of PIK3CA.
PIK3CA changes the state of PDPK1 [PMID 1374684, 1381348, 1652056, 2466336, 2833705, 7543144 and 148 more].
PTEN changes the state of PDPK1 [PMID 1652056, 7982920, 8052307, 8681945, 9029085, 9307042 and 31 more].
TPTE changes the state of PDPK1.
Each of IGF1, IGF2, IGF2R, INS, INSRR controls phosphorylation of IRS1, IRS2, IRS4.
IGF1R controls phosphorylation of IRS1 [PMID 7758431, 7935386, 8530377, 11259577, 11416002, 12525499 and 17 more]; IRS2; IRS4 [PMID 15316024, 19410646, 19658100, 22496350, 27184836, 27251275 and 1 more].
INSR controls phosphorylation of IRS1 [PMID 7935386, 8530377, 11259577, 11897402, 15734146, 16307172 and 7 more]; IRS2, IRS4 [PMID 11897402, 15734146, 16307172, 16458527, 17097148, 17374994 and 1 more].
1-phosphatidyl-1D-myo-inositol 4,5-bisphosphate is consumed under control of INPPL1, TPTE; PIK3CA [PMID 2174051, 7624799, 7713498, 8246984, 9113989, 10508235 and 13 more]; PTEN [PMID 15653324, 17097148, 17373657, 17988211, 18651095].
1-phosphatidyl-1D-myo-inositol 4,5-bisphosphate is used to produce 1-phosphatidyl-1D-myo-inositol 3,4,5-trisphosphate [PMID 10508235, 11406365, 12461567, 13678960, 15653324, 15734146 and 11 more].
Each of INPPL1, TPTE controls production of 1-phosphatidyl-1D-myo-inositol 3,4,5-trisphosphate.
PIK3CA controls production of 1-phosphatidyl-1D-myo-inositol 3,4,5-trisphosphate [PMID 10508235, 10551845, 11406365, 12461567, 13678960, 15653324 and 7 more].
PTEN controls production of 1-phosphatidyl-1D-myo-inositol 3,4,5-trisphosphate [PMID 10551845, 15653324, 17097148, 17373657, 17988211, 18651095].
Found in complexes with one another: IGF1, IGF1R [PMID 16621671].
Found in complexes with one another: IGF1, IGF2R.
Found in complexes with one another: IGF1, INSR.
Found in complexes with one another: IGF1, INSRR.
Found in complexes with one another: IGF1R, IGF2.
Found in complexes with one another: IGF2, IGF2R.
Found in complexes with one another: IGF2, INSR.
Found in complexes with one another: IGF2, INSRR.
Found in complexes with one another: IGF1R, INS.
Found in complexes with one another: IGF2R, INS.
Found in complexes with one another: INS, INSR [PMID 16307172, 17988211].
Found in complexes with one another: INS, INSRR.
Found in complexes with one another: TSC1, TSC2 [PMID 14651849, 14681455, 15780592, 15972957, 22795129, 24529379 and 2 more].